Pathway figure: The melanogenesis pathway shows where common ENAMs affect the pathway
Paper: Eruptive melanocytic nevi in a patient with Parkinson disease treated by carbidopa-levodopa. Samantha Haraszti, et al. JAAD Case Rep. 2019 Jan;5(1):21-23. PMC6280631, F2
Text mining of the figure suggests these Homo sapiens genes: MC1R, BRAF, MITF, TYRP1, ENAM

Caption: Schematic representation of the melanogenesis pathway shows where common ENAMs affect the pathway. PAH, phenylalanine hydroxylase; TYRP1, tyrosinase-related protein 1; TYRP2, tyrosinase-related protein 2; MITF-P, microphthalmia associated transcription factor- phosphorylated; cAMP, cyclic adenosine monophosphate.
